Regulon: IscR regulon
Organism: Ruminococcus gnavus ATCC 29149
Source: RegPrecise 3
Regulator type: Transcription factor
Regulation mode: repressor
Size: 4 genes in 1 operons
Method: comparative genomics reconstruction; positions are relative to the first gene's start codon
Biological process: Iron-sulfur cluster biogenesis
Effector: Iron-sulfur cluster redox state
Regulator family: Rrf2
Regulator locus tag: RUMGNA_01751
Regulog: IscR - Clostridia-3

Regulated operons:
Operon iscR-iscS-iscU-trmU
  Site: GGAAATCCTAGTAAAACAATAGGGATTGG at -60 (score 4.5)
  iscR (RUMGNA_01751): Iron-sulfur cluster assembly transcription factor IscR
  iscS (RUMGNA_01752): Cysteine desulfurase (EC 2.8.1.7)
  iscU (RUMGNA_01753): Iron-sulfur cluster assembly scaffold protein IscU/NifU-like
  trmU (RUMGNA_01754): tRNA (5-methylaminomethyl-2-thiouridylate)-methyltransferase (EC 2.1.1.61)
